Automatic matches of the figure's words to Homo sapiens gene names (unchecked): PDK1, SGK1, FOXO3, BCL6

Caption: Schematic diagram showing the possible mechanism of noise-induced cognitive decline. Noise inhibits the activation of the PI3K/SGK1/Foxo3 signaling pathway by downregulating SGK1 expression, leading to apoptosis, neuronal damage, and cognitive impairment
Paper: Around-the-clock noise exposure induces hippocampus apoptosis and subsequent cognitive impairment via the PI3K/SGK1/Foxo3 signaling pathway. Yiming Fu, et al. J Transl Med. 2025;23(NA). PMC12131575, F6
Pathway figure: Schematic diagram showing the possible mechanism of noise-induced cognitive decline
